MNXR167217: reaction in the MetaNetX namespace

Reaction: 2 Fe(II)-[cytochrome b5] (MNXM1090125) + (5Z,8Z,11Z,14Z)-eicosatetraenoyl-CoA (MNXM1104493) + O2 (MNXM735438) = 2 Fe(III)-[cytochrome b5] (MNXM1090126) + (5Z,8Z,11Z,14Z,17Z)-eicosapentaenoyl-CoA (MNXM1105681) + 2 H2O (WATER)
Not balanced or not checked.
Compounds:
- Fe(II)-[cytochrome b5] (MNXM1090125; rheaG:10438)
- (5Z,8Z,11Z,14Z)-eicosatetraenoyl-CoA (MNXM1104493; chebi:57368), C41H62N7O17P3S, charge -4, SMILES CCCCC/C=C\C/C=C\C/C=C\C/C=C\CCCC(=O)SCCNC(=O)CCNC(=O)[C@H](O)C(C)(C)COP(=O)([O-])OP(=O)([O-])OC[C@H]1O[C@@H](N2C=NC3=C2N=CN=C3N)[C@H](O)[C@@H]1OP(=O)([O-])[O-]
- O2 (MNXM735438; chebi:15379), O2, charge 0, SMILES O=O
- Fe(III)-[cytochrome b5] (MNXM1090126; rheaG:10439)
- (5Z,8Z,11Z,14Z,17Z)-eicosapentaenoyl-CoA (MNXM1105681; chebi:73862), C41H60N7O17P3S, charge -4, SMILES CC/C=C\C/C=C\C/C=C\C/C=C\C/C=C\CCCC(=O)SCCNC(=O)CCNC(=O)[C@H](O)C(C)(C)COP(=O)([O-])OP(=O)([O-])OC[C@H]1O[C@@H](N2C=NC3=C2N=CN=C3N)[C@H](O)[C@@H]1OP(=O)([O-])[O-]
- H2O (WATER; mnx:WATER), H2O, charge 0, SMILES [H]O[H]

The same reaction in each source database:
- Rhea 36867: (5Z,8Z,11Z,14Z)-eicosatetraenoyl-CoA + 2 Fe(II)-[cytochrome b5] + O2 + 2 H(+) = (5Z,8Z,11Z,14Z,17Z)-eicosapentaenoyl-CoA + 2 Fe(III)-[cytochrome b5] + 2 H2O
